6 reactions in ModelSEED biochemistry, ordered through shared intermediates.

1. rxn14206 | UDP-glucuronate:cyclo-DOPA-5-O-glucoside 2'-O-beta-D-glucuronosyltransferase | UDPglucuronate + cyclo-Dopa 5-O-glucoside <=> UDP + H+ + cyclo-Dopa-glucuronylglucoside | EC 2.4.1.-; dG'0 -0.9 +/- 0.6 kcal/mol (eQuilibrator)
2. rxn15801 | R08818 | H+ + Betalamic acid + cyclo-Dopa-glucuronylglucoside <=> H2O + Amaranthin
3. rxn14335 | 1-O-feruloyl-beta-D-glucose:amaranthin feruloyltransferase | Amaranthin + 1-Feruloyl-D-glucose <=> D-Glucose + Celosianin II | EC 2.3.1.-; dG'0 -0.2 +/- 0.3 kcal/mol (eQuilibrator)
4. rxn15802 | 1-O-feruloyl-beta-D-glucose:amaranthin feruloyltransferase | Amaranthin + 1-Feruloyl-D-glucose <=> beta-D-Glucose + Celosianin II | EC 2.3.1.-; dG'0 -0.0 +/- 0.0 kcal/mol (eQuilibrator)
5. rxn24960 | RXN-8492.c | Amaranthin + 1-O-coumaroyl-beta-D-glucose <=> beta-D-Glucose + 4-coumaroylamaranthin | EC 2.3.1.-; dG'0 -0.0 +/- 0.0 kcal/mol (eQuilibrator)
6. rxn47641 | unnamed reaction | Amaranthin + 1-O-coumaroyl-beta-D-glucose <=> D-Glucose + 4-coumaroylamaranthin | dG'0 -0.2 +/- 0.3 kcal/mol (eQuilibrator)

These steps belong to the MetaCyc pathway amaranthin biosynthesis.
Classes: Betalaine Alkaloid Biosynthesis; Alkaloid Biosynthesis; Nitrogen-Containing Secondary Compound Biosynthesis; Secondary Metabolite Biosynthesis
Contained in: superpathway of betalain biosynthesis